MNXR163946: reaction in the MetaNetX namespace

Reaction: delta-anaerubin + NADP(+) = H(+) + NADPH + anaerobilin
Mass and charge balanced.
Compounds:
- delta-anaerubin (MNXM1100652; metacycM:CPD-19798), C35H38N4O4, charge -2, SMILES C=CC1=CNC(CC2N/C(=C/C3=C(CCC(=O)[O-])C(C)=C(/C=C4/N=C(C=C)C(C)=C4C=C)N3)C(CCC(=O)[O-])=C2C)=C1C
- NADP(+) (MNXM5; chebi:58349), C21H25N7O17P3, charge -3, SMILES NC(=O)C1=CC=C[N+]([C@@H]2O[C@H](COP(=O)([O-])OP(=O)([O-])OC[C@H]3O[C@@H](N4C=NC5=C4N=CN=C5N)[C@H](OP(=O)([O-])[O-])[C@@H]3O)[C@@H](O)[C@H]2O)=C1
- H(+) (MNXM1; mnx:PROTON), H, charge 1, SMILES [H+]
- NADPH (MNXM738702; chebi:57783), C21H26N7O17P3, charge -4, SMILES NC(=O)C1=CN([C@@H]2O[C@H](COP(=O)([O-])OP(=O)([O-])OC[C@H]3O[C@@H](N4C=NC5=C4N=CN=C5N)[C@H](OP(=O)([O-])[O-])[C@@H]3O)[C@@H](O)[C@H]2O)C=CC1
- anaerobilin (MNXM818350; metacycM:CPD-19710), C35H36N4O4, charge -2, SMILES C=CC1=CNC(/C=C2/N/C(=C/C3=C(CCC(=O)[O-])C(C)=C(/C=C4/N=C(C=C)C(C)=C4C=C)N3)C(CCC(=O)[O-])=C2C)=C1C
EC numbers: 1.3.1.M12

The same reaction in each source database:
- MetaCyc RXN-18463: delta-anaerubin + NADP+ <= anaerobilin + NADPH + H+
- ModelSEED rxn44118: NADP + delta-anaerubin = NADPH + H+ + (4Z,10Z,14E)-8,12-bis(2-carboxyethyl)-3,7,13,18-tetramethyl-1,2,17-trivinyl-23,24-dihydrobilin
